ANKS6 (Homo sapiens): relations recorded in Comparative Toxicogenomics Database
Gene-to-gene relations here were derived automatically, often by joining two papers through a shared chemical. They need not mean that one gene acts on the other.

ANKS6 is affected by 4,4'-sulfonyldiphenol [PMID 31601247]; CGP 52608 [PMID 28238834]; Copper [PMID 20971185]; N(alpha)-methyl-L-tryptophan [PMID 31054353]; aflatoxin B1 [PMID 30157460]; all-trans-retinoic acid [PMID 23724009, 23830798, 33167477]; aristolochic acid A [PMID 33212167]; benzo[e]pyrene [PMID 30157460]; copper(II) sulfate [PMID 19549813]; doxorubicin [PMID 29803840]; menadione [PMID 20044591]; methapyrilene [PMID 30157460]; paracetamol [PMID 22230336, 33387578]; valproic acid [PMID 29154799].
ANKS6 is in a complex with RORA.